CRISPR-associated protein Cas5h
KEGG ortholog K19116
Symbol: cas5h

Functional classification
  KEGG Orthology (KO) > Brite Hierarchies > Protein families: signaling and cellular processes > Prokaryotic defense system
  Prokaryotic defense system > CRISPR-Cas system > Type I CRISPR-Cas system > Subtype I-B factors

Cross-references
  COG: COG1688

References
  Haft DH et al. A guild of 45 CRISPR-associated (Cas) protein families and multiple CRISPR/Cas subtypes exist in prokaryotic genomes. PLoS Comput Biol 1:e60 (2005) doi:10.1371/journal.pcbi.0010060
